Representative scheme of the presence of O-GlcNAcylation on glucose metabolism in skeletal muscle
Involvement of O-GlcNAcylation in the Skeletal Muscle Physiology and Physiopathology: Focus on Muscle Metabolism. Matthias Lambert, et al. Front Endocrinol (Lausanne). 2018;9:578. PMC6232757, F1

Representative scheme of the presence of O-GlcNAcylation on glucose metabolism in skeletal muscle. Several signaling and metabolic pathways are indicated, in particular the hexosamine biosynthesis pathway, glycolysis (anaerobic and aerobic glycolysis), glycogen metabolism, insulin signaling, and TCA cycle. Specific molecular components of skeletal muscle such as myofibrils and creatine shuttle are also represented. Red asterisks correspond to O-GlcNAcylated proteins; blue asterisks correspond to enzymes including in protein-protein complexes (such as the glycolytic metabolon) which could be potentially modulated consecutively to O-GlcNAcylation changes in skeletal muscle cells. A, Aconitase; BE, Beta-enolase; CKc, Creatine kinase cytoplasmic; CKm, Creatine kinase mitochondrial; CS, Citrate synthase; FBPA, Fructose-bisphosphate aldolase; FH, Fumarate hydratase; GAPDH, Glyceraldehyde-3-phosphate dehydrogenase; GFAT, Glutamine,fructose-6-phosphate aminotransferase; GK, Glucokinase; GP, Glycogen phosphorylase; GS, Glycogen synthase; IDH, Isocitrate dehydrogenase; KGD, Ketoglutarate dehydrogenase; LD, Lactate dehydrogenase; MDH, Malate dehydrogenase; OGA, O-GlcNAcase; OGT, O-GlcNAc transferase; PDH, Pyruvate Dehydrogenase; PFK, Phosphofructokinase; PGI, Phosphoglucose isomerase; PGK, Phosphoglycerate kinase; PGM, Phosphoglycerate mutase; PK, Pyruvate kinase; PM, phosphoglucomutase; PP, UDP-glucose pyrophosphorylase; SDH, Succinate Dehydrogenase; SL, Succinyl-CoA ligase; TPI, Triose-phosphate isomerase.

Possible Homo sapiens genes, matched automatically to the figure's text: IRS1, GAPDH, OGT, PDK1, OGA, CKM, FH
